Text mining of the figure suggests these Homo sapiens genes: GRID2, PITX3, P2RY12, INHBA, TNF, NR2F2, DLL4, FGF19, DKK1, WNT7A

Caption: Interaction between most important DEG IPSC and DEG NP based on Pathway Studio data. Genes, overexpressed in NPC derived from twins with PD, as compared to NPC derived from healthy twins are highlighted red. Genes, underexpressed in NPC derived from twins with PD, as compared to NPC derived from healthy twins are highlighted green. Non highlighted genes are underexpressed in IPSC, derived from twins with PD as compared to IPSC, derived from healthy twins.
Paper: Transcriptome Analysis of Induced Pluripotent Stem Cells and Neuronal Progenitor Cells, Derived from Discordant Monozygotic Twins with Parkinson’s Disease. Ivan N. Vlasov, et al. Cells. 2021 Dec;10(12):3478. PMC8700621, F5
Pathway figure: Transcriptome Analysis of Induced Pluripotent Stem Cells and Neuronal Progenitor Cells, Derived from Discordant Monozygotic Twins with Parkinson’s Disease
